Reaction: Validone 7-phosphate <=> Validamine 7-phosphate
KEGG reaction R11238

Equation
Validone 7-phosphate <=> Validamine 7-phosphate

Compounds
- Validamine 7-phosphate (C21216, C7H16NO7P)
- Validone 7-phosphate (C21218, C7H13O8P)

Substrate-product pairs
- Validamine 7-phosphate / Validone 7-phosphate (RC01514)

Pathways
- Acarbose and validamycin biosynthesis (map00525)
- Metabolic pathways (map01100)
- Biosynthesis of secondary metabolites (map01110)

Modules
- Validamycin A biosynthesis, sedoheptulopyranose-7P => validamycin A (M00815)

Orthologs
- validone 7-phosphate aminotransferase (valM, K20435)

Comment
- aminotransferase
